Insulin induces insulin receptor degradation in the liver through EphB4.
Source: Biofactoid, through Pathway Commons. Organism: Homo sapiens.
Genes (3): EPHB4, INSR, LYZ
Small molecules (2): di-antennary complex N-glycan group; insulin
Pathway Commons derived these pairs by rule from the database's reactions. Any PMIDs belong to those reactions, and may not test the pair.

Network:
- insulin affects EPHB4, INSR.
- di-antennary complex N-glycan group affects EPHB4, INSR, LYZ.
- Found in complexes with one another: EPHB4, INSR.